Pathway: glycerol degradation via glycerol kinase pathway
Organism: Streptococcus pyogenes serotype M4 (strain MGAS10750)

Class: Polyol metabolism

Sub-pathway: sn-glycerol 3-phosphate from glycerol
Step 1 of 1: Glycerol kinase, gene glpK (MGAS10750_Spy1492), UniProt Q1J5E4, EC 2.7.1.30
  glycerol + ATP = sn-glycerol 3-phosphate + ADP + H(+) [RHEA:21644]
  Regulation: Activated by phosphorylation and inhibited by fructose 1,6-bisphosphate (FBP).
  Evidence for the pathway: by sequence model
